type III secretion protein X
KEGG ortholog K04059
Symbol: yscX, sctX

Pathways
* Bacterial secretion system (map03070)

Functional classification
* KEGG Orthology (KO) > Brite Hierarchies > Protein families: signaling and cellular processes > Secretion system
* Secretion system > Type III secretion system > Type III secretion core apparatus

Genes in model organisms
* Pseudomonas aeruginosa PAO1: PA1701
